Pathway figure: IL-2 Combined with IL-15 Enhanced the Expression of NKG2D Receptor on Patient Autologous NK Cells to Inhibit Wilms' Tumor via MAPK Signaling Pathway
Paper: IL-2 Combined with IL-15 Enhanced the Expression of NKG2D Receptor on Patient Autologous NK Cells to Inhibit Wilms' Tumor via MAPK Signaling Pathway. Yanping Li, et al. J Oncol. 2022;2022:4544773. PMC9546681, F8
Candidate Homo sapiens genes, from OCR of the figure and alias matching: IL2, IL15, PIK3CA, PIK3CB, PIK3CD, PIK3CG, PIK3R3, PIK3R4, PIK3R5, PIK3R6, PIK3R1, PIK3R2, MAP2K7, MAP2K1, MAP2K2, MAPK1, MAPK3, MAPK11, MAPK12, MAPK13, MAPK14, MAPK8, MAPK9, MAPK10, KLRK1

Caption: IL-2 and IL-15 enhance NK cell-mediated cytotoxicity through MAPK signaling.
